Organism: Acinetobacter sp. (strain RA3849)

Member: Acetoacetyl-CoA reductase, gene phaB, UniProt P50203, EC 1.1.1.36
  a (3R)-3-hydroxyacyl-CoA + NADP(+) = a 3-oxoacyl-CoA + NADPH + H(+) [RHEA:22256]
  Location: Cytoplasm

Pathway: poly-(R)-3-hydroxybutanoate biosynthesis (biopolymer metabolism) in Acinetobacter sp. (strain RA3849).
